ssc-miR-296-3p
Sus scrofa, miRTarBase

Content: experimentally tested microRNA to target interactions; genes are those of the organism named

Repressed targets with strong evidence (2):
- GNMT (glycine N-methyltransferase): Luciferase reporter assay, qRT-PCR, Western blot; PMID 27648945
- HMGCR (3-hydroxy-3-methylglutaryl-CoA reductase): Luciferase reporter assay, qRT-PCR, Western blot; PMID 27648945
